Organism: Homo sapiens

Regulation collected from pathway and interaction resources:
ABL1 (Tyrosine-protein kinase ABL1) acts on [this gene product] [PhosphoSite, REACH, iPTMnet; PMID 21690296, 24901011]
RPS6KA3 (Ribosomal protein S6 kinase alpha-3) acts on [this gene product] [PhosphoSite; PMID 29133416]
SP1 (Transcription factor Sp1) activates [this gene product] [SPIKE; PMID 17705132]
[this gene product] ([this gene product]) activates [this gene product] [SIGNOR; PMID 16386358]
Signalling regulators without a cited paper, each inhibits [this gene product]: GATA3 [KEGG, Wang]; NR3C1, TGFB1 [Wang]
Signalling regulators without a cited paper, each activates [this gene product]: IL12A, IL12B, IL12RB1, IL12RB2, JAK2, STAT1, TYK2 [Wang]
STAT1 (Signal transducer and activator of transcription 1-alpha/beta) induces transcription of [this gene product] [ExTRI, KEGG, NTNU.Curated, TRRUST, DoRothEA confidence A; PMID 16301649, 17575072, 18414429]
STAT4 (Signal transducer and activator of transcription 4) induces transcription of [this gene product] [ARACNe-GTEx, ExTRI, KEGG, TRRUST, DoRothEA confidence A; PMID 17575072, 19923468]
IKZF1 (DNA-binding protein Ikaros) induces transcription of [this gene product] [ExTRI, NTNU.Curated; PMID 19923223]
NFKB1 (Nuclear factor NF-kappa-B p105 subunit) induces transcription of [this gene product] [ENCODE-distal, KEGG, TRRUST, DoRothEA confidence A; PMID 17407192]
PRDM1 (PR domain zinc finger protein 1) represses transcription of [this gene product] [ExTRI, NTNU.Curated; PMID 18684923]
RBPJ (Recombining binding protein suppressor of hairless) induces transcription of [this gene product] [TFactS; PMID 15991363]
RELA (Transcription factor p65) induces transcription of [this gene product] [KEGG, TRRUST, DoRothEA confidence A; PMID 17407192]
SP1 (Transcription factor Sp1) induces transcription of [this gene product] [TRRUST, DoRothEA confidence D; PMID 17075044]
TOX2 (TOX high mobility group box family member 2) induces transcription of [this gene product] [GOA, SIGNOR; PMID 25352127]
USF1 (Upstream stimulatory factor 1) induces transcription of [this gene product] [ExTRI, NTNU.Curated, TRRUST, DoRothEA confidence D; PMID 22258560]
YY1 (Transcriptional repressor protein YY1) represses transcription of [this gene product] [ENCODE-distal, ExTRI, NTNU.Curated, TFactS, DoRothEA confidence D; PMID 21272048]
hsa-miR-148a targets the mRNA of [this gene product] [ncRDeathDB; PMID 25486906]
hsa-miR-148a* targets the mRNA of [this gene product] [ncRDeathDB; PMID 25486906]
hsa-miR-29b targets the mRNA of [this gene product] [miRTarBase; PMID 22772450]
Phosphorylation at Tyr220 by ABL1 [PhosphoSite, REACH; PMID 24901011]
Phosphorylation at Tyr266 by ABL1 [PhosphoSite]
Phosphorylation at Tyr305 by ABL1 [PhosphoSite]
Phosphorylation at Ser503 by RPS6KA3 [PhosphoSite]
Phosphorylation at Ser507 by RPS6KA3 [PhosphoSite]
Binding partners, no direction known: FOS [KEGG]; JUN [KEGG]; NFATC1 [KEGG]; TERF1 [KEGG]

Intercellular roles and location: intracellular

Target: TBX21
Identifier: Q9UL17
Protein name: T-box transcription factor TBX21